Ccdc113 (MGI:MGI:3606076)
Organism: Mus musculus
Type: Gene Ontology causal activity model

Annotated activities:
- Cfap263 acts causally upstream of or within cilium assembly [mutant phenotype: PMID 25074808]